Fungal sphingolipids biosynthetic pathway
The dynamics and role of sphingolipids in eukaryotic organisms upon thermal adaptation. João Henrique Tadini Marilhano Fabri, et al. Prog Lipid Res. ;80:101063-101063. PMC7674228, F1

Fungal sphingolipids biosynthetic pathway. The proteins kinases Pkh1/2, Ypk1/2 and Orm1/2 shown in blue circles are part of the regulatory module that controls the de novo sphingolipids synthesis, which is highlighted by a dashed blue line. The sphingolipids hydrolytic pathway is highlighted by a dashed red line. Sphingolipids species are shown in orange boxes. The purple boxes represent molecules found in animals. Enzymatic steps are numbered as follows: (1) Serine palmitoyltransferase (SPT) codified by the genes LCB1 and LCB2; (2) 3-ketosphinganine reductase codified by the TSC10 gene; (3) Dihydrosphingosine C4-hydroxylase codified by the SUR2 gene; (4) Ceramide synthase codified by the genes LAG1, LAC1 and LIP1; (5) Dihydro-ceramidase codified by the YDC1 gene; (6) Phyto-ceramidase codified by the YPC1 gene; (7) Sphingoid base kinases codified by the genes LCB4 and LCB5; (8) Sphingoid base phosphate phosphatases codified by the genes LCB3/YSR2 and YSR3; (9) Long-chain base phosphate lyase codified by the DPL1 gene; (10) IPC synthase codified by the AUR1/IPC1 gene; (11) Inositol phosphosphingolipid phospholipase codified by the ISC1 gene; (12) MIPC synthases codified by the genes SUR1, CSG2 and CSH1; (13) Inositolphosphotransferase codified by the IPT1 gene; (14) This step comprises the enzymes dihydroceramide C4 desaturase, ceramide C8 desaturase and sphingolipid C9 methyltransferase (Smt1); (15) Glucosilceramide synthase codified by the GCS1 gene; (16) Hexosyl ceramidase; (17) Ceramidase; (18) Sphingosine kinase; (19) Sphingosine-1P-phosphatase; (20) Sphingomyelin synthase; (21) Sphingomyelinase; (22) Galactosilceramide synthase. Abbreviations: 3-keto DHS: 3-keto dihydrosphingosine; DHS: dihydrosphingosine; PHS: phytosphingosine; DHC: dihydroceramide; PHC: phytoceramide; DHS-1P: dihydrosphingosine-1-phosphate; PHS-1P: phytosphingosine-1-phosphate; Cer: ceramide; GlcCer: glucosylceramide; GalCer: galacyosylceramide; IPC: inositol phosphorylceramide; MIPC: mannosylinositol phosphorylceramide; M(IP)2C: mannosyldiinositol phosphoryl ceramide; Sph: sphingosine; Sph-1P: sphingosine 1-phosphate; SM: sphingomyelin.

Text mining of the figure suggests these Homo sapiens genes: GLI3, SLC25A3, PCSK7
